Category: Actin filaments;Vesicles
Organism: Homo sapiens
Source: HPA subcellular, additional location

Members (4):
- AXL, CLUAP1, TIGD6, TMEM109